Pathway figure: Immunohistochemical Analysis of the Mechanistic Target of Rapamycin and Hypoxia Signalling Pathways in Basal Cell Carcinoma and Trichoepithelioma
Paper: Immunohistochemical Analysis of the Mechanistic Target of Rapamycin and Hypoxia Signalling Pathways in Basal Cell Carcinoma and Trichoepithelioma. Tjinta Brinkhuizen, et al. PLoS One. 2014;9(9):e106427. PMC4152244, Figure 1
Candidate Homo sapiens genes, from OCR of the figure and alias matching: PDK1, TSC2, TSC1, STK11, HIF1A, MTOR, BNIP3, VEGFA

Caption: Under hypoxic conditions the expression of prolyl hydroxylase domain proteins (PHDs) is reduced leading to an induction of hypoxia inducible factor 1α (HIF1α) expression, which becomes stable and active as a transcription factor, together with hypoxia inducible factor 1β (HIF1β). HIF1 activation regulates the expression of several target genes whose products address the needs of oxygen starved cells, such as vascular endothelial growth factor (VEGF-A), BCL-2/adenovirus E1B 19 kDa-interacting protein 3 (BNIP3), glucose transporter 1 (GLUT1) and glycolytic enzymes such as carbonic anhydrase IX (CAIX). Hypoxia also influences mechanistic/mammalian target of rapamycin complex 1 (mTORC1) signalling mainly mediated through hypoxic activation of the TSC1-TSC2 complex by REDD1. First, phosphatidylinositol 3 kinase (PI(3)K) and protein kinase B (AKT) have been implicated in the activation of the mTOR protein kinase. One critical target of AKT that regulates mTOR is the tumour suppressor protein, tuberin (TSC2). Tuberin negatively regulates mTOR signalling, and AKT activation circumvents this inhibition. Constitutive mTOR signalling positively stimulates S6 kinase (S6K), a downstream effector of mTOR pathway, which mainly drives cell growth and proliferation. Also, mTOR enhances the protein levels of HIF and consequently enhances the expression of HIF target genes. Second, under conditions of hypoxia, intracellular ATP levels drop and AMP levels rise. AMP directly binds to a subunit of AMP activated protein kinase (AMPK), which is then phosphorylated by serine/threonine protein kinase 11 (STK11/LKB1). Elevated concentrations of AMPK can cause a complete inhibition of mTOR (mTORC1) activity without affecting PI(3)K-AKT signalling.
